Pathway: pyridoxal 5'-phosphate biosynthesis
Organism: Sulfolobus acidocaldarius (strain ATCC 33909 / DSM 639 / JCM 8929 / NBRC 15157 / NCIMB 11770)

Class: Cofactor biosynthesis

Member: Pyridoxal 5'-phosphate synthase subunit PdxS, gene pdxS (Saci_1555), UniProt Q4J8L3, EC 4.3.3.6
  aldehydo-D-ribose 5-phosphate + D-glyceraldehyde 3-phosphate + L-glutamine = pyridoxal 5'-phosphate + L-glutamate + phosphate + 3 H2O + H(+) [RHEA:31507]
  Evidence for the pathway: by sequence model
Member: Pyridoxal 5'-phosphate synthase subunit PdxT, gene pdxT (Saci_1556), UniProt Q4J8L2, EC 4.3.3.6, 3.5.1.2
  aldehydo-D-ribose 5-phosphate + D-glyceraldehyde 3-phosphate + L-glutamine = pyridoxal 5'-phosphate + L-glutamate + phosphate + 3 H2O + H(+) [RHEA:31507]
  L-glutamine + H2O = L-glutamate + NH4(+) [RHEA:15889]
  Evidence for the pathway: by sequence model
